Receptor: NR5A1
Organism: Homo sapiens
Protein name: Steroidogenic factor 1

Ligands in cell-cell communication lists:
1. Estradiol: listed by MetaLinksDB; metabolite activation; score 815
2. PE(16:0/16:0): listed by MetaLinksDB; metabolite binding; score 800
3. Polyethylene glycol: listed by MetaLinksDB; metabolite binding; score 800
4. Progesterone: listed by MetaLinksDB; metabolite activation; score 831